# flavastacin
EC 3.4.24.76
Class: Hydrolases > Acting on peptide bonds (peptidases) > Metalloendopeptidases

Reaction:
* Hydrolyses polypeptides on the amino-side of Asp in -Xaa!Asp-. Acts very slowly on -Xaa!Glu

Comment:
* A zinc metalloendopeptidase in peptidase family M12 (astacin family), secreted by the bacterium Flavobacterium meningosepticum . The specificity is similar to that of EC 3.4.24.33, peptidyl-Asp metalloendopeptidase from Pseudomonas fragi but the two are reported to be structurally dissimilar

Orthologs:
* flavastacin (P40, K20138)

History:
* EC 3.4.24.76 created 2000

References:
* Tarentino AL et al. Molecular cloning and sequence analysis of flavastacin: an O-glycosylated prokaryotic zinc metalloendopeptidase. Arch Biochem Biophys 319:281-5 (1995) PMID:7771796
